(2E,6E)-hedycaryol synthase
Rhea reaction RHEA:54056

Enzyme classification: EC 4.2.3.174, (2E,6E)-hedycaryol synthase
Equation: (2E,6E)-farnesyl diphosphate + H2O = (2E,6E)-hedycaryol + diphosphate
Left side:
- (2E,6E)-farnesyl diphosphate [2-trans,6-trans-farnesyl diphosphate(3−)]: CHEBI:175763; formula C15H25O7P2, charge -3; SMILES CC(C)=CCC/C(C)=C/CC/C(C)=C/COP(=O)([O-])OP(=O)([O-])[O-]
- H2O [water]: CHEBI:15377; formula H2O, charge 0; SMILES O
Right side:
- (2E,6E)-hedycaryol: CHEBI:138043; formula C15H26O, charge 0; SMILES C/C1=C\C[C@H](C(C)(C)O)CC/C(C)=C/CC1
- diphosphate [diphosphate(3−)]: CHEBI:33019; formula HO7P2, charge -3; SMILES O=P([O-])([O-])OP(=O)([O-])O
Reaction SMILES (left to right): CC(C)=CCC/C(C)=C/CC/C(C)=C/COP(=O)([O-])OP(=O)([O-])[O-].[H]O[H]>>C/C1=C\C[C@H](C(C)(C)O)CC/C(C)=C/CC1.O=P([O-])([O-])OP(=O)([O-])O
Status: approved, chemically balanced.
Cross-references: MetaCyc RXN-18832; KEGG R11839

Enzymes curated in Swiss-Prot (2 proteins, 2 organisms):
- Camellia brevistyla: TPS1, Hedycaryol synthase (A0A140KFG9; physiological direction left-to-right; experimental; PMID:26744017)
- Cannabis sativa (Hemp) (Marijuana): TPS20CT, Hedycaryol synthase TPS20CT (A0A4Y5QVX6; physiological direction left-to-right; experimental; PMID:31138625)

Literature: PMID:26744017
